Caption: NF-κB signaling pathway. The transcription factor NF-κB is constitutively expressed in the central nervous system (CNS), where it can be activated by several stimuli, including TNFα, opioids, β-amyloid, and sAPP, to name a few. The NF-κB complex is sequestered in a dimer form (with p65/p50 dimers as the most common composition) in the cytoplasm, where it is bound by IκB. Upon activation by various stimuli, IKK interacts with the inhibitory IκB, resulting in phosphorylation, ubiquitination, and degradation of IκB, rendering the dimer free to translocate to the nucleus. Here, the dimer binds to kappa B binding sites of several gene targets that may be involved in cell survival in neurons or inflammatory pathways in glia. Dimers consisting of p65/p50 tend to be transcriptionally active, whereas p50 homodimers tend to suppress gene transcription. Red text indicates methods appropriate to investigate specific components of NF-κB signaling. BDNF = brain-derived neurotrophic factor; CaMKII = calcium-calmodulin kinase II; ChIP = chromatin immunoprecipitation; ELISA = enzyme-linked immunosorbent assay; EMSA = gel electrophoresis mobility shift assay; IκB = inhibitory κB protein; IKK = inhibitory κB protein kinase; MnSOD = manganese superoxide dismutase; PCR = polymerase chain reaction; PSD-95 = postsynaptic density protein-95; sAPP = secreted amyloid precursor protein; TNFα = tumor necrosis factor alpha.
Paper: Challenges with Methods for Detecting and Studying the Transcription Factor Nuclear Factor Kappa B (NF-κB) in the Central Nervous System. Marina Mostafizar, et al. Cells. 2021 Jun;10(6):1335. PMC8228352, F1
Pathway figure: Challenges with Methods for Detecting and Studying the Transcription Factor Nuclear Factor Kappa B (NFKB) in the Central Nervous System
